Text mining of the figure suggests these Homo sapiens genes: HMGB1, EIF2A, XBP1

Caption: Brain ERS/autophagy initiates sympathetic nervous system (SNS) hyperactivity and drives peripheral lesions. Glucose-regulated protein 78 kDa (GRP78) expression reflects endoplasmic reticulum stress (ERS). GRP78 upregulation signals that cells are counteracting ERS, indicating activated ERS but preserved cellular regulatory capacity. Adequate upregulation reduces unfolded proteins to attenuates ERS, whereas insufficient upregulation drives the progression to decompensation. In contrast, GRP78 downregulation signals the loss of cellular ability to combat ERS, which is accompanied by persistent and aggravated ERS, endoplasmic reticulum (ER) dysfunction, upregulation of pro-apoptotic molecules such as C/EBP homologous protein (CHOP), and ultimately leads to cell injury or death. Low-frequency component, it is a classic experimental indicator reflecting sympathetic neurogenic vasomotor activity. Black dotted lines within the cell membrane are used to separate the two functional parts of the figure: the left part represents PVN-associated processes, while the right part represents RVLM-associated processes. In this figure, “↑” indicates an increase in expression or activity of the corresponding molecule/pathway; meanwhile, arrows of different colors represent distinct regulatory pathways (e.g., the orange dashed arrow corresponds to the high-fat diet pathway, etc.). Created in BioRender. Bo Xu, Renjun Wang. (2025) https://BioRender.com/w55g70q (accessed on 18 December 2025). Abbreviations: ABP (arterial blood pressure); CHOP (C/EBP homologous protein); eIF2α (eukaryotic translation initiation factor 2 subunit alpha); GRP78 (glucose-regulated protein 78); HMG B1 (high-mobility group box 1); IRE1 (inositol-requiring enzyme 1); LC3-II (microtubule-associated protein 1A/1B-light chain 3-II); LAMP-2 (lysosomal-associated membrane protein 2); MASLD (metabolic dysfunction-associated steatotic liver disease); NAFLD (non-alcoholic fatty liver disease); PERK (protein kinase RNA-like endoplasmic reticulum kinase); RAGE (receptor for advanced glycation end products); ROS (reactive oxygen species); RSNA (renal sympathetic nerve activity); SHR (spontaneously hypertensive rat); SIH (stress-induced hypertension); XBP1s (spliced X-box binding protein 1)
Paper: The Role of Crosstalk Between the Unfolded Protein Response and Autophagy in Diseases Associated with Sympathetic Nervous System Imbalance: Mechanisms and Therapeutic Perspectives. Bo Xu, et al. Int J Mol Sci. 2026 Feb;27(3). PMC12897639, F1
Pathway figure: Brain ERS/autophagy initiates sympathetic nervous system (SNS) hyperactivity and drives peripheral lesions
